Wnt pathways
Microglia and Wnt Pathways: Prospects for Inflammation in Alzheimer’s Disease. Yunying Yang, et al. Front Aging Neurosci. 2020;12:110. PMC7241259, F2

The Wnt pathways. (A–C) β-catenin degradation: under normal conditions, β-catenin is anchored to the cell membrane with E-cadherin and Axin and goes to ubiquitination after being phosphorylated by glycogen synthase kinase 3 (Gsk3β). (D–I) The canonical pathway: when Wnt combines with the cysteine-rich region of its receptor protein, Frizzled (FZD), and the coreceptor-low density lipoprotein receptor-related protein 5/6 (LRP5/6) acts on the Disheveled (Dvl) protein and inhibits Gsk3β, thus separating β-catenin from Axin, the accumulated β-catenin from plasma to nucleus is capable of enhancing the activity of TCF/LEF (a transcriptional factor) and therefore influencing gene transcription of c-myc, cylin D1, c-jun, etc. (J–M) The non-canonical pathway: the activation of the Wnt/planar cell polarity (PCP) and the Wnt/Ca2+ pathways, although independent of β-catenin, share the initial process (Wnt combines with receptors and activates Dvl) with the canonical pathway. With the assistance of G proteins, Ca2+ is recruited in the plasma to cause cascade reactions and finally affect transcription of Rac, RhoA, Vangl2, ROCK, and ROR2.

Candidate Homo sapiens genes, from OCR of the figure and alias matching: CTNNB1, CDH1, LRP6, LRP5, GSK3B, ATF2, RHOA, VANGL2, ROR2
